Organism: Homo sapiens
Source: CollecTRI2
Regulator class: DNA-binding transcription factor
Content: signed links from curated resources and from text mining of abstracts (ExTRI2); counts in brackets are statements of an increase or a decrease

Activated targets (16):
- LMO2 (LIM domain only 2): ExTRI2 (2 up, 0 down); PMID 19671288, 32422006
- ID3 (inhibitor of DNA binding 3): ExTRI2; PMID 18160048
- BTG2 (BTG anti-proliferation factor 2): ExTRI2; PMID 18160048
- ARHGAP21 (Rho GTPase activating protein 21): ExTRI2; PMID 24532287
- CCND3 (cyclin D3): ExTRI2; PMID 18160048
- TRMT1 (tRNA methyltransferase 1): ExTRI2; PMID 19608273
- STMN1 (stathmin 1): ExTRI2, TRRUST (2 up, 0 down); PMID 23000483
- FLT1 (fms related receptor tyrosine kinase 1): ExTRI2; PMID 35508511
- MEF2C (myocyte enhancer factor 2C): SIGNOR, Pavlidis2021 (3 up, 0 down); PMID 21261500
- EGR1 (early growth response 1): ExTRI2; PMID 18160048
- NKX3-1 (NK3 homeobox 1): ExTRI2, NTNU Curated; PMID 22848398
- BCL2L1 (BCL2 like 1): ExTRI2; PMID 21420467
- ERG (ETS transcription factor ERG): ExTRI2, TRRUST, SIGNOR, NTNU Curated, DoRothEA_A (6 up, 0 down); PMID 21536859
- ARHGAP24 (Rho GTPase activating protein 24): ExTRI2; PMID 24532287
- ID1 (inhibitor of DNA binding 1): ExTRI2, NTNU Curated (3 up, 0 down); PMID 18160048
- BRCA1 (BRCA1 DNA repair associated): ExTRI2, NTNU Curated (2 up, 0 down); PMID 18160048

Repressed targets (5):
- ANGPT2 (angiopoietin 2): ExTRI2, TRRUST, SIGNOR (2 up, 1 down); PMID 22792348, 35508511, 20418284
- CD4 (CD4 molecule): ExTRI2, GEREDB (0 up, 2 down); PMID 17486074
- CXCL3 (C-X-C motif chemokine ligand 3): ExTRI2; PMID 36119114
- NFKB1 (nuclear factor kappa B subunit 1): TRRUST; PMID 10023675
- TAL1 (TAL bHLH transcription factor 1, erythroid differentiation factor): ExTRI2; PMID 20418284

Targets with no sign in the literature, given a positive sign by the database's default rules (6):
- KDR (kinase insert domain receptor): ExTRI2; PMID 35508511
- GFI1 (growth factor independent 1 transcriptional repressor): ExTRI2; PMID 22772404
- GATA1 (GATA binding protein 1): ExTRI2; PMID 30185409, 31300405
- DLL4 (delta like canonical Notch ligand 4): ExTRI2; PMID 35508511
- CREB1 (cAMP responsive element binding protein 1): GEREDB; PMID 18160048
- RAP1A (RAP1A, member of RAS oncogene family): ExTRI2; PMID 24532287

Regulator: LYL1 (LYL1 basic helix-loop-helix family member)
